iUMN146_1321: Histidine Metabolism
Organism: Escherichia coli UM146
10 reactions and 9 genes.

reaction | equation | compartment | EC | gene rule | PMID
PRPPS: Phosphoribosylpyrophosphate synthetase | ATP + Alpha-D-Ribose 5-phosphate <-> AMP + H+ + 5-Phospho-alpha-D-ribose 1-diphosphate | cytosol | 2.7.6.1 | UM146_11025 | -
ATPPRT: ATP phosphoribosyltransferase | ATP + 5-Phospho-alpha-D-ribose 1-diphosphate -> Diphosphate + 1-(5-Phosphoribosyl)-ATP | cytosol | 2.4.2.17 | hisG [UM146_06700] | -
PRATPP: Phosphoribosyl-ATP pyrophosphatase | H2O + 1-(5-Phosphoribosyl)-ATP -> H+ + Diphosphate + 1-(5-Phosphoribosyl)-AMP | cytosol | 3.6.1.31 | UM146_06665 | -
PRAMPC: Phosphoribosyl-AMP cyclohydrolase | H2O + 1-(5-Phosphoribosyl)-AMP -> 1-(5-Phosphoribosyl)-5-[(5-phosphoribosylamino)methylideneamino]imidazole-4-carboxamide | cytosol | 3.5.4.19 | UM146_06665 | -
PRMICI: 1-(5-phosphoribosyl)-5-[(5-phosphoribosylamino)methylideneamino)imidazole-4-carboxamide isomerase | 1-(5-Phosphoribosyl)-5-[(5-phosphoribosylamino)methylideneamino]imidazole-4-carboxamide <-> 5-[(5-phospho-1-deoxyribulos-1-ylamino)methylideneamino]-1-(5-phosphoribosyl)imidazole-4-carboxamide | cytosol | 5.3.1.16 | UM146_06675 | -
IG3PS: Imidazole-glycerol-3-phosphate synthase | L-Glutamine + 5-[(5-phospho-1-deoxyribulos-1-ylamino)methylideneamino]-1-(5-phosphoribosyl)imidazole-4-carboxamide -> 5-Amino-1-(5-Phospho-D-ribosyl)imidazole-4-carboxamide + D-erythro-1-(Imidazol-4-yl)glycerol 3-phosphate + L-Glutamate + H+ | cytosol | 4.1.3.-, 2.4.2.- | hisH [UM146_06680] and UM146_06670 | -
IGPDH: Imidazoleglycerol-phosphate dehydratase | D-erythro-1-(Imidazol-4-yl)glycerol 3-phosphate -> H2O + 3-(Imidazol-4-yl)-2-oxopropyl phosphate | cytosol | 4.2.1.19 | UM146_06685 | -
HSTPT: Histidinol-phosphate transaminase | L-Glutamate + 3-(Imidazol-4-yl)-2-oxopropyl phosphate -> 2-Oxoglutarate + L-Histidinol phosphate | cytosol | 2.6.1.9 | UM146_06690 | -
HISTP: Histidinol-phosphatase | H2O + L-Histidinol phosphate -> L-Histidinol + Phosphate | cytosol | 3.1.3.15 | UM146_06685 | -
HISTD: Histidinol dehydrogenase | H2O + L-Histidinol + 2 NAD+ -> 3 H+ + L-Histidine + 2 NADH | cytosol | 1.1.1.23 | hisD [UM146_06695] | -